Caption: Biosynthetic pathway of GDP-l-fucose and GDP-perosamine with gene names. The pathway begins with fructose-6-phosphate, which is converted to d-mannose-6-phosphate by the phosphomannose isomerase encoded by manA. The manA gene is located outside the O antigen gene cluster (). The GDP-l-fucose pathway was described by Ginsburg (), and we have identified all the genes (reference and unpublished data). The GDP-perosamine pathway is that proposed by Stroeher et al. (), and the genes assigned to each step are based on sequence similarity described in the text.
Paper: Organization of Escherichia coli O157 O Antigen Gene Cluster and Identification of Its Specific Genes. Lei Wang, et al. Infect Immun. 1998 Aug;66(8):3545-3551. PMC108385, F3
Pathway figure: Biosynthetic pathway of GDP-l-fucose and GDP-perosamine with gene names
